N(omega),N('omega)-dimethyl-L-arginine(in) = N(omega),N('omega)-dimethyl-L-arginine(out)
Rhea reaction RHEA:86423

Left side:
- N(omega),N('omega)-dimethyl-L-arginine [Nω,N'ω-dimethyl-L-argininium(1+)] (inside): CHEBI:197308; formula C8H19N4O2, charge 1; SMILES CN/C(NCCC[C@H]([NH3+])C(=O)[O-])=[NH+]\C
Right side:
- N(omega),N('omega)-dimethyl-L-arginine [Nω,N'ω-dimethyl-L-argininium(1+)] (outside): CHEBI:197308; formula C8H19N4O2, charge 1; SMILES CN/C(NCCC[C@H]([NH3+])C(=O)[O-])=[NH+]\C
Reaction SMILES (left to right): CN/C(NCCC[C@H]([NH3+])C(=O)[O-])=[NH+]\C>>CN/C(NCCC[C@H]([NH3+])C(=O)[O-])=[NH+]\C
Status: approved, transport across a membrane, chemically balanced.

Enzymes curated in Swiss-Prot (2 proteins, 2 organisms):
- Homo sapiens (Human): SLC25A45, Methylated amino-acid transporter SLC25A45 (Q8N413; experimental; PMID:41075794)
- Mus musculus (Mouse): Slc25a45, Methylated amino-acid transporter SLC25A45 (Q8CFJ7; by similarity)

Literature: PMID:41075794
